Growth hormone receptor signaling

Organism: Homo sapiens
Source: Reactome R-HSA-982772; GO: growth hormone receptor signaling pathway via JAK-STAT (GO:0060397)

Growth hormone (Somatotropin or GH) is a key factor in determining lean body mass, stimulating the growth and metabolism of muscle, bone and cartilage cells, while reducing body fat. It has many other roles; it acts to regulate cell growth, differentiation, apoptosis, and reorganisation of the cytoskeleton, affecting diverse processes such as cardiac function, immune function, brain function, and aging. GH also has insulin-like effects such as stimulating amino acid transport, protein synthesis, glucose transport, and lipogenesis. The growth hormone receptor (GHR) is a a member of the cytokine receptor family. When the dimeric receptor binds GH it undergoes a conformational change which leads to phosphorylation of key tyrosine residues in its cytoplasmic domains and activation of associated tyrosine kinase JAK2. This leads to recruitment of signaling molecules such as STAT5 and Src family kinases such as Lyn leading to ERK activation. The signal is attenuated by association of Suppressor of Cytokine Signaling (SOCS) proteins and SHP phosphatases which bind to or dephosphorylate specific phosphorylated tyrosines on GHR/JAK. The availability of GHR on the cell surface is regulated by at least two processes; internalization and cleavage from the suface by metalloproteases.
References, PMID: 15601831, 17488973, 20664532, 8548048

Part of: Cytokine Signaling in Immune system

Steps, following the curated links (steps without a link are placed after those that make their inputs):

Step 1. GHR internalization
Inputs: GHR(19-638) [plasma membrane]
Outputs: GHR(19-638) [endosome lumen]
Cell surface levels of GHR are the primary determinant of GH responsiveness. This is modulated partly by endocytosis and lysosomal degradation. This downregulation is strongly inhibited by the association of JAK2 with the receptor, and by GH if JAK2 is prevented from signaling, but markedly enhanced by GH if JAK2 is kinase active. GH down-regulation also requires GHR tyrosine phosphorylation (Deng et al. 2007) and is believed to be mediated by GHR ubiquitination and proteasomal degradation.
References, PMID: 17488973

Step 2. Growth hormone receptor binds JAK2
Inputs: JAK2 [cytosol] + GHR(19-638) [plasma membrane]
Outputs: Growth Hormone Receptor:JAK2 [plasma membrane]
JAKs bind to the box1 motif (residues 297-305) of the Growth Hormone Receptor (GHR) (Argetsinger et al. 1993), a proline-rich region just inside the cell membrane. Binding is mediated largely by the JAK N-terminal FERM domain (Frank et al. 1995, He et al. 2003). JAK 2 binding enhances the stability of GHR (He et al. 2005).
Where:
  Growth Hormone Receptor:JAK2 = complex of JAK2, GHR(19-638)
References, PMID: 7956946, 8343952, 16081639, 12920237
Followed by: step 3

Step 3. Growth hormone receptor dimerizes
Inputs: 2 Growth Hormone Receptor:JAK2
Outputs: Growth Hormone Receptor-JAK2 dimer
Location: plasma membrane
Inhibitors (-): GHBP:GHR
The growth hormone receptor forms dimers (Cunningham et al. 1991) that subsequently signal via JAK2 (Argetsinger et al. 1993). Early studies suggested that dimerization occured following ligand binding, but it is now generally accepted that dimerization is independent of ligand binding and involves the transmembrane and juxtamembrane domains (van den Eijnden et al. 2006, Brown et al. 2005). Binding of growth hormone binding protein (GHBP) to growth hormone receptor (GHR) produces 'unproductive' dimers that prevent formation of signaling-capable GHR dimers (Ross et al. 1997).
Where:
  Growth Hormone Receptor-JAK2 dimer = complex of 2 Growth Hormone Receptor:JAK2
  GHBP:GHR = complex of GHR(19-256), GHR(19-638)
References, PMID: 16820415, 8343952, 1948064, 16116438
Followed by: step 4

Step 4. Growth hormone binds the growth hormone receptor
Inputs: Growth Hormone Receptor-JAK2 dimer [plasma membrane] + Growth Hormone [extracellular region]
Outputs: Growth Hormone: Growth Hormone Receptor-JAK2 dimer [plasma membrane]
The growth hormone receptor (GHR) belongs to the superfamily of transmembrane proteins that includes the prolactin receptor and a number of class 1 cytokine receptors. It exists in two forms, full-length membrane-bound receptor with a single transmembrane region, and growth hormone binding protein (GHBP), a shorter soluble form corresponding to the extracellular domain of the full-length receptor. In rodents GHBP is encoded by a specific mRNA variant while in humans it results from proteolytic cleavage of the membrane receptor by a metalloprotease. The classical view is that growth hormone sequentially binds 2 molecules of GHR inducing dimerization, but it is now widely accepted that GHR dimers exist prior to ligand binding (Poger & Mark 2010).
Where:
  Growth Hormone = any of GH1, GH2
  Growth Hormone: Growth Hormone Receptor-JAK2 dimer = complex of Growth Hormone Receptor-JAK2 dimer, Growth Hormone
References, PMID: 19927328, 1549776
Followed by: step 5, step 23

Step 5. GH:GHR:JAK2 complex undergoes a conformational change
Inputs: Growth Hormone: Growth Hormone Receptor-JAK2 dimer
Outputs: Growth Hormone: Activated Growth Hormone Receptor-JAK2 dimer
Location: plasma membrane
Classical models of GHR activation suggest that GH binds sequentially to two GHR molecules, leading to receptor dimerization and activation. More recently, evidence from FRET, BRET, Co-IP (Brown et al. 2005) and molecular simulations (Poger & Mark 2010) suggest that dimerization occurs before ligand binding, and that activation is a consequence of conformational changes caused by ligand binding, namely a relative rotation of the receptor dimer so that the catalytic domains of JAK2 molecules bound to the cytoplasmic tails are brought into close proximity and are consequently able to phosphorylate each other (Rowlinson et al. 2008). Realignment of the receptor subunits and consequent JAK2 activation is supported by crystal structures of the related erythropoietin receptor (Livnah et al. 1999); similar proposals have been made for many receptors, including the prolactin and erythropoietin receptors (Brooks & Waters 2010).
Where:
  Growth Hormone: Activated Growth Hormone Receptor-JAK2 dimer = complex of Activated Growth Hormone Receptor:JAK2 dimer, Growth Hormone
  Activated Growth Hormone Receptor:JAK2 dimer = complex of 2 Activated Growth Hormone Receptor:JAK2
  Activated Growth Hormone Receptor:JAK2 = complex of GHR, JAK2
References, PMID: 18488018, 19927328, 16116438, 9974392, 20664532
Followed by: step 6

Step 6. JAK2 phosphorylation
Inputs: Activated cytokine-like hormone receptors [plasma membrane] + 4 ATP [cytosol]
Outputs: 4 ADP [cytosol] + Activated cytokine-like hormone receptors, p-Y1007-JAK2 [plasma membrane]
Positive regulators: PRLR ligands:Activated PRLR:JAK2 dimer:SH2B1 beta [plasma membrane]
Similar models explain JAK activation by the cytokine-like hormone receptors (GHR and PRLR) and interleukin receptors. JAK2 activation is believed to occur as mutual transactivation whereby JAK2 bound to one receptor chain phosphorylates JAK2 bound to the other receptor chain in the dimeric receptor. Transactivation is widely accepted (Herrington & Carter-Su 2001) having been originally proposed in the 1990's (Quelle et al. 1994, Hou et al. 2002). JAK phosphorylation is thought to lock the kinase domain in an active state; prior to this JAK2 is held in an inactive state by interactions between its kinase and pseudokinase domains (Giordanetto & Kroemer 2002). Although there are structures of JAK kinase domains (e.g. Lucet et al. 2006), no complete JAK structures are available and the activation mechanism remains poorly understood (Brooks & Waters 2010). The trigger for JAK activation is believed to be a conformational change in the receptor when ligand is bound, leading to a rotation of the cytoplasmic regions which brings the catalytic domains of bound JAK2 molecules into close proximity and frees them from inhibition by the pseudokinase domains. Supporting observations for cytokine-like hormone receptors include: JAK2 becomes tyrosine phosphorylated as a consequence of GHR activation by GH (Argetsinger et al. 1993); JAK2 is activated following PRLR activation (Campbell et al. 1994, Rui et al. 1994); forced dimerization of GH receptor domains is sufficient to activate signaling (Behncken et al. 2000); phosphorylation of JAK2 at Y1007 is critical for kinase activation (Feng et al. 1997, Lucet et al. 2006); JAK autophosphorylation at several other sites appears to regulate activity (e.g. Feener et al. 2004, Argetsinger et al. 2004, 2010). Only the Y1007 phosphorylation is represented in this reaction.
Where:
  Activated cytokine-like hormone receptors = any of Growth Hormone: Activated Growth Hormone Receptor-JAK2 dimer, PRLR ligands:Activated PRLR:JAK2 dimer
  PRLR ligands:Activated PRLR:JAK2 dimer = complex of Prolactin receptor ligands, Activated PRLR:JAK2 dimer
  Prolactin receptor ligands = any of PRL, Placental lactogen, Growth Hormone
  Placental lactogen = complex of 2 CSH1, Zn2+
  Activated PRLR:JAK2 dimer = complex of 2 Activated PRLR:JAK2
  Activated PRLR:JAK2 = complex of PRLR, JAK2
  Activated cytokine-like hormone receptors, p-Y1007-JAK2 = any of Growth Hormone: Activated Growth Hormone Receptor- p(Y1007)-JAK2 dimer, PRLR ligands:Activated PRLR:p-Y1007-JAK2 dimer
  Growth Hormone: Activated Growth Hormone Receptor- p(Y1007)-JAK2 dimer = complex of Growth Hormone, Activated Growth Hormone Receptor:p(Y1007)-JAK2 dimer
  Activated Growth Hormone Receptor:p(Y1007)-JAK2 dimer = complex of 2 Activated Growth Hormone Receptor:p(Y1007)-JAK2
  Activated Growth Hormone Receptor:p(Y1007)-JAK2 = complex of p-Y1007-JAK2, GHR
  p-Y1007-JAK2: with O4'-phospho-L-tyrosine at 1007
  PRLR ligands:Activated PRLR:p-Y1007-JAK2 dimer = complex of Activated PRLR:p(Y1007)-JAK2 dimer, Prolactin receptor ligands
  Activated PRLR:p(Y1007)-JAK2 dimer = complex of 2 Activated PRLR:p(Y1007)-JAK2
  Activated PRLR:p(Y1007)-JAK2 = complex of p-Y1007-JAK2, PRLR
  PRLR ligands:Activated PRLR:JAK2 dimer:SH2B1 beta = complex of SH2B1-2, PRLR ligands:Activated PRLR:JAK2 dimer
References, PMID: 12479803, 11445442, 7515493, 8343952, 7508935, 12456871, 10828073, 9111318, 20304997, 15143188, 8007942, 16174768, 8188682, 20664532
Follows, from another pathway: PRLR activation (in Prolactin receptor signaling)
Followed by: step 22, step 7, step 20
Leads on, in another pathway, to: Tyrosine phosphorylation of PRLR (in Prolactin receptor signaling)

Step 7. JAK2 phosphorylation of GHR
Inputs: Growth Hormone: Activated Growth Hormone Receptor- p(Y1007)-JAK2 dimer [plasma membrane] + 10 ATP [cytosol]
Outputs: 10 ADP [cytosol] + Growth Hormone: Tyrosine phosphorylated Growth Hormone Receptor-p(Y1007)-JAK2 dimer [plasma membrane]
Catalysed by: Growth Hormone: Activated Growth Hormone Receptor- p(Y1007)-JAK2 dimer [plasma membrane], protein tyrosine kinase activity (EC 2.7.10.2)
Activated JAK2 phosphorylates multiple tyrosine residues on GHR (Argetsinger et al. 1993, VanderKuur et al. 1994) including Y332 (VanderKuur 1995), Y487, Y534, Y566, and Y627 (Wang et al. 1996). Wang et al. using the porcine receptor found that phosphorylation at any of the positions they examined (all conserved in humans) was sufficient for STAT5 phosphorylation. While STAT5 activation requires phosphorylation of the distal region of GHR, this has no effect on STAT1 or STAT3 activation (Yi et al. 1996) suggesting different mechanisms. Mutation of Y332 to F in a truncated form of GHR with only the first 54 residues of the cytoplasmic domain had no effect on JAK2 activation or cell proliferation presumed to be mediated by ERK (Wang et al. 1995) so the significance of phosphorylation at this position is unclear. SHP2 binds to Y595 of rat GHR (identical numbering in humans) and to a lesser extent Y487; mutation of these residues impairs the association (Stofega et al. 2000). SOCS3 binds to rat GHR Y333 (equivalent of human Y332), Y338 (not conserved in humans) (Ram & Waxman 1999) and Y487 (Hansen et al. 1999).
SOCS-1 has been implicated as a direct inhibitor of JAK kinases (Yasukawa et al. 1999).
This reaction represents the phosphorylation of all GHR tyrosines known to be phosphorylated by JAK2.
Where:
  Growth Hormone: Tyrosine phosphorylated Growth Hormone Receptor-p(Y1007)-JAK2 dimer = complex of Growth Hormone, Tyrosine phosphorylated Growth Hormone Receptor:p(Y1007)-JAK2 dimer
  Tyrosine phosphorylated Growth Hormone Receptor:p(Y1007)-JAK2 dimer = complex of 2 Tyrosine phosphorylated Growth Hormone Receptor:p(Y1007)-JAK2
  Tyrosine phosphorylated Growth Hormone Receptor:p(Y1007)-JAK2 = complex of p-Y1007-JAK2, p-5Y-GHR(19-638)
  p-5Y-GHR(19-638): with O4'-phospho-L-tyrosine at 332, O4'-phospho-L-tyrosine at 487, O4'-phospho-L-tyrosine at 534, O4'-phospho-L-tyrosine at 566, O4'-phospho-L-tyrosine at 627
References, PMID: 10064597, 8923468, 8343952, 7535764, 10551777, 7545168, 9121492, 10976913, 3349036, 7691587, 8063815
Followed by: step 15, step 13, step 18, step 8, step 19

Step 8. STAT5 association with GHR
Inputs: STAT5A,STAT5B [cytosol] + Growth Hormone: Tyrosine phosphorylated Growth Hormone Receptor-p(Y1007)-JAK2 dimer [plasma membrane]
Outputs: Growth Hormone:Tyrosine phosphorylated Growth Hormone Receptor-p(Y1007)-JAK2 dimer:STAT5 [plasma membrane]
JAK2 is required for GH-mediated phosphorylation of STATs 1,3,5A and 5B (Smit et al.1996). Some STAT activation may be mediated by direct association of JAK and STAT but maximal activation requires binding of STATs to phosphorylated tyrosines of the receptor (Smit et al. 1996, Lichanska & Waters 2006). Studies using mouse GHR truncated at K391, equivalent to human K380, suggest that STAT5 signaling is mediated by distal tyrosines, with 70% of the signaling lost if the receptor is truncated at P569, equivalent to human P558 (Rowland et al. 2005). Wang et al. (1996) using the porcine receptor found that phosphorylation at any one of the positions Y487, Y534, Y566 or Y627 (numbering identical in humans) was sufficient to allow STAT5 phosphorylation. Smit et al. (1996) identified mouse residues Y341 (human Y332) and Y346 (not conserved in human) as required for STAT1, 3, and maximal STAT5 activation.
Where:
  STAT5A,STAT5B = any of STAT5A, STAT5B
  Growth Hormone:Tyrosine phosphorylated Growth Hormone Receptor-p(Y1007)-JAK2 dimer:STAT5 = complex of STAT5A,STAT5B, Growth Hormone: Tyrosine phosphorylated Growth Hormone Receptor-p(Y1007)-JAK2 dimer
References, PMID: 15601831, 8732683, 9121492, 18219216
Followed by: step 9

Step 9. STAT5 tyrosine phosphorylation
Inputs: Growth Hormone:Tyrosine phosphorylated Growth Hormone Receptor-p(Y1007)-JAK2 dimer:STAT5 [plasma membrane] + 2 ATP [cytosol]
Outputs: 2 ADP [cytosol] + Growth Hormone:Tyrosine phosphorylated Growth Hormone Receptor-p(Y1007)-JAK2 dimer:p-STAT5 [plasma membrane]
Catalysed by: Growth Hormone:Tyrosine phosphorylated Growth Hormone Receptor-p(Y1007)-JAK2 dimer:STAT5 [plasma membrane], protein tyrosine kinase activity (active unit: p-Y1007-JAK2) (EC 2.7.10.2)
Stat5 tyrosine phosphorylation was seen in response to GH in CHO cells expressing mouse GHR forms capable of binding JAK2 (Smit et al. 1996). Similar results were obtained using the porcine receptor (Wang et al. 1996). Thus Jak2 phosphorylates Stat5, the phosphorylated monomers form dimers and translocate to the nucleus (Darnell et al. 1994).
Where:
  Growth Hormone:Tyrosine phosphorylated Growth Hormone Receptor-p(Y1007)-JAK2 dimer:p-STAT5 = complex of p-STAT5A, p-STAT5B, Growth Hormone: Tyrosine phosphorylated Growth Hormone Receptor-p(Y1007)-JAK2 dimer
  p-STAT5A, p-STAT5B = any of p-Y694-STAT5A, p-Y699-STAT5B
  p-Y694-STAT5A: with O4'-phospho-L-tyrosine at 694
  p-Y699-STAT5B: with O4'-phospho-L-tyrosine at 699
References, PMID: 8732683, 9121492, 8197455
Followed by: step 10

Step 10. p-STAT5A/B dissociates from the Growth Hormone receptor
Inputs: Growth Hormone:Tyrosine phosphorylated Growth Hormone Receptor-p(Y1007)-JAK2 dimer:p-STAT5 [plasma membrane]
Outputs: p-STAT5A, p-STAT5B [cytosol] + Growth Hormone: Tyrosine phosphorylated Growth Hormone Receptor-p(Y1007)-JAK2 dimer [plasma membrane]
Deletion mutants have demonstrated that STAT dimerization can occur independently of the binding of 2 STAT molecules by a dimeric receptor. Although this does not exclude the possibility that STATs may dimerize while still associated with the receptor complex, dimerization is believed to occur following release of the phosphorylated monomers from the receptor complex and is typically represented in this manner (e.g. Turkson & Jove 2000).
References, PMID: 11426647, 9030599

Step 11. p-STAT5 dimerizes
Inputs: 2 p-STAT5A, p-STAT5B
Outputs: 2x(p-STAT5A,p-STAT5B)
Location: cytosol
Phosphorylated STAT5A and STAT5B form homodimers and heterodimers in the cytosol (Gaffen et al. 1996, Rosenthal et al. 1997, also inferred from mouse homologs). Phosphorylation of a critical tyrosine residue in the SH domain (Y694 in STAT5A and Y699 in STAT5B) and intramolecular interactions between hydrophobic residues in the SH domain are required for dimerization (inferred from mouse homologs).
Where:
  2x(p-STAT5A,p-STAT5B) = complex of 2 p-STAT5A, p-STAT5B
References, PMID: 9398404, 8702919
Follows, from another pathway: Phosphorylated STAT5 is released (in Interleukin-2 signaling); p-STAT5 dissociates from the receptor complex (in Interleukin-3, Interleukin-5 and GM-CSF signaling); p-STAT5A, p-STAT5B dissociate from IL7:p-Y449-IL7R:JAK1:IL2RG:p-JAK3:p-STAT5A,p-STAT5B (in Interleukin-7 signaling); p-STAT5 dissociates from EPO:phospho-EPOR:phospho-JAK2:LYN:IRS2 (in Erythropoietin activates STAT5)
Followed by: step 12

Step 12. STAT5 dimers translocate to the nucleus
Inputs: 2x(p-STAT5A,p-STAT5B) [cytosol]
Outputs: p-STAT5 dimer [nucleoplasm]
Interleukin-7 (IL7)-activated Signal transducer and activator of transcription 5A or 5B (typically referred to as STAT5) is recruited rapidly to the promoters of IL7-regulated genes (Ye et al. 2001, Stanton & Brodeur 2005).
Where:
  p-STAT5 dimer = complex of 2 p-STAT5
  p-STAT5 = any of p-Y694-STAT5A, p-Y699-STAT5B
References, PMID: 11728342, 15749844
Leads on, in another pathway, to: Phosphorylated STAT5 dimer binds the IL4R gene (in Differentiation of naive CD4+ T cells to T helper 2 cells (Th2 cells)); p-STAT5 dimers bind the BRWD1 gene promoter (in Interleukin-7 signaling); p-STAT5 binds CISH, SOCS1 and SOCS2 gene (in Interleukin-7 signaling); STAT5-dependent PIM1 gene expression downstream of FLT3 ITD and fusion mutants (in STAT5 activation downstream of FLT3 ITD mutants)

Step 13. SHP1 (PTPN6) binds JAK2 in the receptor complex
Inputs: PTPN6 [cytosol] + Growth Hormone: Tyrosine phosphorylated Growth Hormone Receptor-p(Y1007)-JAK2 dimer [plasma membrane]
Outputs: Growth Hormone: Tyrosine phosphorylated Growth Hormone Receptor-p(Y1007)-JAK2 dimer:SHP1 [plasma membrane]
SHP1 binds GH-activated JAK2 and controls the duration of GH-dependent JAK2 phosphorylation in the liver, consequently hepatic GH signaling is prolonged in mice lacking SHP1 (Hackett et al. 1999).
Where:
  Growth Hormone: Tyrosine phosphorylated Growth Hormone Receptor-p(Y1007)-JAK2 dimer:SHP1 = complex of PTPN6, Growth Hormone: Tyrosine phosphorylated Growth Hormone Receptor-p(Y1007)-JAK2 dimer
References, PMID: 9111009
Followed by: step 14

Step 14. SHP1 (PTPN6) dephosphorylates JAK2
Inputs: Growth Hormone: Tyrosine phosphorylated Growth Hormone Receptor-p(Y1007)-JAK2 dimer:SHP1 [plasma membrane]
Outputs: Growth Hormone: Tyrosine phosphorylated Growth Hormone Receptor-JAK2 dimer:SHP1 [plasma membrane] + 2 Pi [cytosol]
Catalysed by: Growth Hormone: Tyrosine phosphorylated Growth Hormone Receptor-p(Y1007)-JAK2 dimer:SHP1 [plasma membrane], protein tyrosine phosphatase activity (active unit: PTPN6) (EC 3.1.3.48)
SHP1 (PTPN6) dephosphorylates GH-activated JAK2, limiting the duration of signaling (Hackett et al. 1999).
Where:
  Growth Hormone: Tyrosine phosphorylated Growth Hormone Receptor-JAK2 dimer:SHP1 = complex of PTPN6, Growth Hormone: Tyrosine phosphorylated Growth Hormone Receptor-JAK2 dimer
  Growth Hormone: Tyrosine phosphorylated Growth Hormone Receptor-JAK2 dimer = complex of Tyrosine phosphorylated Growth Hormone Receptor-JAK2 dimer, Growth Hormone
  Tyrosine phosphorylated Growth Hormone Receptor-JAK2 dimer = complex of 2 Tyrosine phosphorylated Growth Hormone Receptor:JAK2
  Tyrosine phosphorylated Growth Hormone Receptor:JAK2 = complex of JAK2, p-5Y-GHR(19-638)
References, PMID: 9111009

Step 15. PTP1B binds the GH receptor complex
Inputs: PTPN1 [cytosol] + Growth Hormone: Tyrosine phosphorylated Growth Hormone Receptor-p(Y1007)-JAK2 dimer [plasma membrane]
Outputs: Growth Hormone: Tyrosine phosphorylated Growth Hormone Receptor-p(Y1007)-JAK2 dimer:SHP2 [plasma membrane]
PTP1B has been shown to associate with GH-dependent phosphorylated GHR and induce its dephosphorylation (Pasquali et al. 2003). It can also dephosphorylate JAK2 (Gu et al. 2003). Both have the effect of reducing JAK signaling.
Where:
  Growth Hormone: Tyrosine phosphorylated Growth Hormone Receptor-p(Y1007)-JAK2 dimer:SHP2 = complex of PTPN1, Growth Hormone: Tyrosine phosphorylated Growth Hormone Receptor-p(Y1007)-JAK2 dimer
References, PMID: 12907755, 12748279
Followed by: step 16, step 17

Step 16. PTP1B dephosphorylates JAK2
Inputs: Growth Hormone: Tyrosine phosphorylated Growth Hormone Receptor-p(Y1007)-JAK2 dimer:SHP2 [plasma membrane] + 2 H2O [cytosol]
Outputs: Growth Hormone: Tyrosine phosphorylated Growth Hormone Receptor-JAK2 dimer:SHP2 [plasma membrane] + 2 Pi [cytosol]
Catalysed by: Growth Hormone: Tyrosine phosphorylated Growth Hormone Receptor-p(Y1007)-JAK2 dimer:SHP2 [plasma membrane], protein tyrosine phosphatase activity (active unit: PTPN1) (EC 3.1.3.48)
PTP1B dephosphorylates JAK2 (Gu et al. 2003), limiting ligand-dependent signaling.
Where:
  Growth Hormone: Tyrosine phosphorylated Growth Hormone Receptor-JAK2 dimer:SHP2 = complex of PTPN1, Growth Hormone: Tyrosine phosphorylated Growth Hormone Receptor-JAK2 dimer
References, PMID: 12748279

Step 17. PTP1B dephosphorylates GHR
Inputs: Growth Hormone: Tyrosine phosphorylated Growth Hormone Receptor-p(Y1007)-JAK2 dimer:SHP2 [plasma membrane] + 4 H2O [cytosol]
Outputs: 4 Pi [cytosol] + Growth Hormone:p(Y332,487,627)-Growth Hormone Receptor-p(Y1007)-JAK2 dimer:SHP2 [plasma membrane]
Catalysed by: Growth Hormone: Tyrosine phosphorylated Growth Hormone Receptor-p(Y1007)-JAK2 dimer:SHP2 [plasma membrane], protein tyrosine phosphatase activity (active unit: PTPN1) (EC 3.1.3.48)
PTP1B induces the dephosphorylation of GHR (Pasquali et al. 2003).
Where:
  Growth Hormone:p(Y332,487,627)-Growth Hormone Receptor-p(Y1007)-JAK2 dimer:SHP2 = complex of Growth Hormone:p(Y332,487,627)-Growth Hormone Receptor-p(Y1007)-JAK2 dimer, PTPN1
  Growth Hormone:p(Y332,487,627)-Growth Hormone Receptor-p(Y1007)-JAK2 dimer = complex of p(Y332,487,627)-Growth Hormone Receptor:p(Y1007)-JAK2 dimer, Growth Hormone
  p(Y332,487,627)-Growth Hormone Receptor:p(Y1007)-JAK2 dimer = complex of 2 p(Y332,487,627)-Growth Hormone Receptor:p(Y1007)-JAK2
  p(Y332,487,627)-Growth Hormone Receptor:p(Y1007)-JAK2 = complex of p-Y1007-JAK2, p-Y332,Y487,Y627-GHR(19-638)
  p-Y332,Y487,Y627-GHR(19-638): with O4'-phospho-L-tyrosine at 332, O4'-phospho-L-tyrosine at 487, O4'-phospho-L-tyrosine at 627
References, PMID: 12907755

Step 18. SOCS binding to JAK2
Inputs: SOCS [cytosol] + Growth Hormone: Tyrosine phosphorylated Growth Hormone Receptor-p(Y1007)-JAK2 dimer [plasma membrane]
Outputs: Growth Hormone: Tyrosine phosphorylated Growth Hormone Receptor-p(Y1007)-JAK2 dimer:SOCS [plasma membrane]
SOCS1 can bind JAK2 and inhibit JAK kinase activity (Yasukawa et al. 1999). SOCS3 also inhibits JAK2 kinase activity (Sasaki et al. 1999) while all of SOCS1 -3 and CIS inhibit GHR signaling (Ram & Waxman 1999, Nicholson et al. 2000). This is not thought to be simply the outcome of binding competition between SOCS and STAT5, but a direct action of SOCS on JAK2 (Ram & Waxman 1999). Although SOCS are known to be ubiquitin ligases (Kamura et al. 2004), ubiquitin ligase activity on JAK2 or GHR has not been demonstrated and a role for SOCS in the ubiquitination of these proteins has been questioned (Flores-Morales et al. 2006). An alternative model suggested by the observation that SOCS3 strongly inhibits JAK2 only in the presence of GHR proposes that SOCS serve as an inhibitory 'bridge' by binding simultaneously to GHR and JAK2 (Ram & Waxman 1999).
Where:
  SOCS = any of SOCS1, SOCS3, SOCS2, CISH
  Growth Hormone: Tyrosine phosphorylated Growth Hormone Receptor-p(Y1007)-JAK2 dimer:SOCS = complex of SOCS, Growth Hormone: Tyrosine phosphorylated Growth Hormone Receptor-p(Y1007)-JAK2 dimer
References, PMID: 10064597, 10585430, 10421843, 10829066, 15601820, 16037128

Step 19. SOCS binding to GHR
Inputs: CIS, SOCS1-3 [cytosol] + Growth Hormone: Tyrosine phosphorylated Growth Hormone Receptor-p(Y1007)-JAK2 dimer [plasma membrane]
Outputs: Growth Hormone: Tyrosine phosphorylated Growth Hormone Receptor-p(Y1007)-JAK2 dimer:CIS/SOCS1-3 [plasma membrane]
Suppressor of Cytokine Signaling (SOCS) proteins inhibit the GH signal; SOCS2 null mice exhibit giantism (Greenhalgh et al. 2005). Suppressor of Cytokine Signaling (SOCS)1-3, and the realted Cytokine-inducible SH2-containing protein (CIS) all bind tyrosine-phosphorylated GHR; SOCS1 can also binds GHR in the absence of tyrosine phosphorylation (Ram & Waxman 1999, Hansen et al. 1999). SOCS3 binding has been mapped to phosphorylated tyrosines Y338, Y333 (Ram & Waxman 1999), and Y487 (Hansen et al. 1999) in the membrane proximal region of the receptor while SOCS2 and CIS bind to residues Y487 and Y595 (Uyttendaele et al. 2007). SOCS2/3/CIS may compete with STAT5 for GHR binding at these sites but in the case of SOCS3 also appears to act by inhibiting JAK2 directly (Yasukawa et al. 1999).
Where:
  CIS, SOCS1-3 = any of CISH, SOCS1, SOCS2, SOCS3
  Growth Hormone: Tyrosine phosphorylated Growth Hormone Receptor-p(Y1007)-JAK2 dimer:CIS/SOCS1-3 = complex of CIS, SOCS1-3, Growth Hormone: Tyrosine phosphorylated Growth Hormone Receptor-p(Y1007)-JAK2 dimer
References, PMID: 10064597, 15690087, 17666591, 10551777

Step 20. JAK2 binds STAT1/3
Inputs: Growth Hormone: Activated Growth Hormone Receptor- p(Y1007)-JAK2 dimer [plasma membrane] + STAT1, STAT3 [cytosol]
Outputs: Growth Hormone: Activated Growth Hormone Receptor:p(Y1007)-JAK2 dimer:STAT1/STAT3 [plasma membrane]
JAK2 is believed to bind STAT1 and STAT3 directly in response to GH, as opposed to STAT5 which binds to phosphorylated tyrosine residues in the distal portion of the GHR cytoplasmic region (Smit et al. 1996). When associated with the prolactin receptor JAK2 is able to bind STAT1, STAT3 and STAT5 (DaSilva et al. 1996).
Smit et al. identified mouse GHR residues Y341 (human Y332) and Y346 (not conserved in human) as required for STAT1, 3, and maximal STAT5 activation.
Where:
  STAT1, STAT3 = any of STAT3, STAT1
  Growth Hormone: Activated Growth Hormone Receptor:p(Y1007)-JAK2 dimer:STAT1/STAT3 = complex of Growth Hormone: Activated Growth Hormone Receptor- p(Y1007)-JAK2 dimer, STAT1, STAT3
References, PMID: 8732683, 8737372
Followed by: step 21

Step 21. JAK2 phosphorylates STAT1/STAT3
Inputs: Growth Hormone: Activated Growth Hormone Receptor:p(Y1007)-JAK2 dimer:STAT1/STAT3 [plasma membrane] + 2 ATP [cytosol]
Outputs: 2 ADP [cytosol] + Growth Hormone: Activated Growth Hormone Receptor:p(Y1007)-JAK2 dimer:p(Y701)-STAT1/p(Y705)-STAT3 [plasma membrane]
Catalysed by: Growth Hormone: Activated Growth Hormone Receptor:p(Y1007)-JAK2 dimer:STAT1/STAT3 [plasma membrane], non-membrane spanning protein tyrosine kinase activity (active unit: p-Y1007-JAK2) (EC 2.7.10.2)
GH stimulated tyrosyl phosphorylation of Stats 1, 3, and 5 in CHO cells expressing GHR constructs that bind JAK2 but not in CHO cells expressing GHR constructs that do not bind JAK2 (Smit et al. 1996). STAT5 phosphorylation was greatly reduced in GHR mutants with the distal region of the cytoplasmic tail removed and by mutation of distal GHR tyrosine residues to phenylalanine but this had no effect on STAT1/STAT3 phosphorylation, suggesting that the latter interact with JAK2 directly.
Where:
  Growth Hormone: Activated Growth Hormone Receptor:p(Y1007)-JAK2 dimer:p(Y701)-STAT1/p(Y705)-STAT3 = complex of Growth Hormone: Activated Growth Hormone Receptor- p(Y1007)-JAK2 dimer, p-Y701-STAT1, p-Y705-STAT3
  p-Y701-STAT1, p-Y705-STAT3 = any of p-Y705-STAT3(1-770), p-Y701-STAT1(1-750)
  p-Y705-STAT3(1-770): with O4'-phospho-L-tyrosine at 705
  p-Y701-STAT1(1-750): with O4'-phospho-L-tyrosine at 701

Step 22. JAK2 phosphorylation of IRS-1/2
Inputs: IRS1,2 + 2 ATP
Outputs: 2 ADP + p-Y-IRS1,p-Y-IRS2
Location: cytosol
Catalysed by: Growth Hormone: Activated Growth Hormone Receptor- p(Y1007)-JAK2 dimer [plasma membrane], non-membrane spanning protein tyrosine kinase activity (active unit: p-Y1007-JAK2) (EC 2.7.10.2)
GH has short term effects that mimic the actions of insulin in tissues that have been deprived of GH, including increased amino acid transport, glucose transport, and lipogenesis (Davidson 1987). GH and insulin have overlapping signaling pathways (Dominici et al. 2005). GH stimulates tyrosyl phosphorylation of insulin receptor substrate-1 (IRS-1) (Souza et al. 1994, Thirone et al. 1999), and IRS-2 (Argetsinger et al. 1996, Thirone et al. 1999), although more modestly than insulin or IGF-1. Tyrosyl phosphorylation of IRS-1 and IRS-2 in response to insulin provides binding sites for specific proteins containing SH2 domains, including the 85-kDa regulatory subunit of phosphatidylinositol 3-kinase (PI3K), tyrosine phosphatase SHP2, and Grb2. This is one of several mechanisms proposed to explain the stimulatory effect of GH on the PI3-kinase/Akt pathway (Jin et al. 2008). GH promotes the binding of the 85-kDa regulatory subunit of PI3K to IRS-1 and IRS-2 in cultured cells (Ridderstrale et al. 1995, Argetsinger et al. 1995, 1996). Studies using truncated or mutated GHRs suggest that tyrosyl phosphorylation of IRS-1, IRS-2, and Shc is dependent on JAK2 activation (Argetsinger et al. 1995, 1996, VanderKuur et al. 1995). Despite a strong correlation between JAK2 activation and IRS phosphorylation it is not clear whether there is a direct association. JAK2 has been reported to interact directly with IRS in response to angiotensin II (Velloso et al. 1996) but also reported to interact indirectly via SH2B in response to leptin (Duan et al.2004).
Where:
  IRS1,2 = any of IRS2, IRS1(1-1242)
  p-Y-IRS1,p-Y-IRS2 = any of p-Y-IRS1, p-Y-IRS2
  p-Y-IRS1: with O4'-phospho-L-tyrosine
  p-Y-IRS2: with O4'-phospho-L-tyrosine
References, PMID: 7535773, 7527025, 18499741, 3301316, 15316008, 16112592, 7876077, 8910607, 9886807, 7782332, 8901609

Step 23. Growth hormone receptor binds Lyn
Inputs: Growth Hormone: Growth Hormone Receptor-JAK2 dimer [plasma membrane] + LYN [cytosol]
Outputs: Growth Hormone:Growth Hormone Receptor-JAK2 dimer:LYN [plasma membrane]
There is accumulating evidence that GH signalling utilises a Src family tyrosine kinase independently of JAK2, and that this is linked to activation of extracellular regulated kinases (ERKs) 1 and 2 (p44/42 MAPK). The relative strengths of these signaling pathways probably depends on cell type and may be mediated by conformational changes that are a consequence of ligand binding (Rowlinson et al. 2007). In NIH-3T3 cells GH activated c-Src, which in turn activated ERK1/2 via a pathway involving the activation of the Ras-like small GTPases RalA and RalB, leading to Elk-1 mediated transcription (Zhu et al. 2002). JAK2 and c-Src were both found to activate the Ras-like small GTPases Rap1 and Rap2 which inhibit RalA mediated activation of ERK1/2 (Ling et al. 2003). Src kinase inhibition was found to block ERK activation by GH. The major contributing kinase was identified as Lyn, which was found to co-immunoprecipitate with GHR and bind to the proximal 150 residues of the cytoplasmic domain (Rowlinson et al. 2007).
Where:
  Growth Hormone:Growth Hormone Receptor-JAK2 dimer:LYN = complex of Growth Hormone: Growth Hormone Receptor-JAK2 dimer, LYN
References, PMID: 12218045, 18488018, 12734187
Followed by: step 24

Step 24. Lyn activates ERK
Inputs: MAPKs + 4 ATP
Outputs: p-T,Y MAPKs + 4 ADP
Location: cytosol
Catalysed by: Growth Hormone:Growth Hormone Receptor-JAK2 dimer:LYN [plasma membrane], non-membrane spanning protein tyrosine kinase activity (active unit: LYN) (EC 2.7.10.2)
The activation of Lyn by GHR is thought to indirectly activate ERK. Mutations of GHR predicted to disable a conformational change brought about by GH binding impaired ERK signaling but not JAK2/STAT5 signaling. ERK signaling was demonstrated to involve the Src family kinase Lyn (Rowlinson et al. 2008) and suggested to involve Src kinase dependent activation of Phospholipase C gamma and thereby Ras, similar to a mechanism proposed by Bivona et al. (2003). ERK activation mechanisms involving Src kinases and PLCgamma have been reported for the erythropoietin, thrombopoietin and prolactin receptors (Brooks & Waters 2010).
Where:
  MAPKs = any of MAPK1, MAPK3
  p-T,Y MAPKs = any of p-T202,Y204-MAPK3, p-T185,Y187-MAPK1
  p-T202,Y204-MAPK3: with O-phospho-L-threonine at 202, O4'-phospho-L-tyrosine at 204
  p-T185,Y187-MAPK1: with O-phospho-L-threonine at 185, O4'-phospho-L-tyrosine at 187
References, PMID: 18488018, 12845332, 20664532

Step 25. Metalloprotease cleavage of GHR
Inputs: GHR(19-638) [plasma membrane]
Outputs: GHR(19-256) [extracellular region] + GHR(257-638) [plasma membrane]
Catalysed by: ADAM17(215-824) [plasma membrane], metalloendopeptidase activity (EC 3.4.24.-)
Approximately half of circulating GH is bound to Growth Hormone Binding Protein ((GHBP) Herington et al. 1986), a soluble fragment of the Growth Hormone Receptor (Baumann et al. 1986) formed when the extracellular region is proteolytically cleaved (Leung et al. 1987). This cleavage is mediated by metalloproteases such as TACE (ADAM17, Zhang et al. 2000). The membrane-bound remnant is subsequently degraded by the gamma-secretase complex (Cowan et al. 2005).
References, PMID: 3711337, 3940261, 11108241, 15743767, 2825030, 16037128

Step 26. GHBP binds GH
Inputs: Growth Hormone + GHR(19-256)
Outputs: GHBP:GH
Location: extracellular region
GHBP is the ectodomain of GHR, cleaved from membrane-bound GHR in man and rabbits, while in rodents it is derived from an alternatively spliced mRNA. GHBP circulates in nanomolar concentrations, sufficient to complex approximately 50% of plasma GH (Baumann et al. 1988). GHBP can compete for GHR binding, inhibiting GHR signaling (Lim et al. 1990), and generates 'unproductive' heterodimers with GHR at the cell surface (Ross et al. 1997), but GHBP can also increase GH biological activity by prolonging its half-life (Baumann et al. 1987). The net effect of GHBP may depend on the relative concentrations of circulating GH and GHBP (Lim et al. 1990, Barnard & Waters 1997), the overall effect is postulated to be stabilization of GH signaling (Veldhuis et al. 1993). GHBP appears to be positively linked to GH action. It has been suggested that plasma GHBP levels reflect tissue concentrations of GHR, but this remains to be proven.
Where:
  GHBP:GH = complex of Growth Hormone, GHR(19-256)
References, PMID: 3342762, 3818897, 2387255, 8432866, 9135564, 2825030, 9058373

Step 27. GHBP binds GHR
Inputs: GHR(19-256) [extracellular region] + GHR(19-638) [plasma membrane]
Outputs: GHBP:GHR [plasma membrane]
GHBP, the ectodomain of GHR cleaved from membrane-bound GHR can form a heterodimer with GHR. This is not capable of signaling and may be a negative regulatory influence. GHBP can also inhibit signaling by competing with the full length receptor for GH binding.
References, PMID: 9058373

Step 28. Growth hormone forms dimers and oligomers
Inputs: Growth Hormone
Outputs: Growth hormone oligomer
Location: extracellular region
Human growth hormone (GH) is a heterogeneous protein hormone consisting of several isoforms. The peptide is encoded by 2 genes, GH1 and GH2, both give rise to multiple variant forms. Post-translational modification including oligomerization increases the variation (Baumann 2009). Approximately 14% of circulating human Growth Hormone (GH) is in dimer or oligomer form, this number varying from 0 to 100% (Kublickas et al. 2006). The biological activity of these oligomeric forms is variably diminished when compared to the monomer (Baumann 2009).
References, PMID: 19467614

Participating genes (24): ADAM17, CISH, CSH1, GH1, GH2, GHR, IRS1, IRS2, JAK2, LYN, MAPK1, MAPK3, PRL, PRLR, PTPN1, PTPN6, SH2B1, SOCS1, SOCS2, SOCS3, STAT1, STAT3, STAT5A, STAT5B